# 5-carboxamidotryptamine
Type: chemical
Organism: Homo sapiens
Identifier: CHEBI:48292

Targets:
- 5-carboxamidotryptamine (chemical) up-regulates the activity of HTR1A by chemical activation. PMID 9550290, PMID 9760039